Kinetic measurements of one enzymatic reaction
Eriobotrya japonica: (R)-mandelonitrile lyase (EC 4.1.2.10), B7VF77. Source: Purification and characterization of a novel (R)-hydroxynitrile lyase from Eriobotrya japonica (Loquat) (PMID 18540101).
  forward direction; tissue seed; cofactor FAD; rate law Michaelis-Menten; pH 4; concentration(Cyanide) 0.111 M, kcat 110 s^-1, Km(2-Methylpropanal) 0.0418 M, kcat/Km(2-Methylpropanal) 9600 M^-1 s^-1, concentration(2-Methylpropanal) 0.044 M

Reaction: Cyanide + 2-Methylpropanal <-> (R)-2-Hydroxy-3-methylbutanenitrile (SABIO-RK)